A human disease entry

Genes:
* HHAT (hedgehog acyltransferase)

Pathways:
* Hedgehog signaling pathway (hsa04340)

Networks:
* HH signaling (nt06501)

The disease described above: Nivelon-Nivelon-Mabille syndrome
KEGG disease H02479
Category: Congenital malformation

Nivelon-Nivelon-Mabille syndrome (NNMS), previously known as chondrodysplasia-pseudohermaphrodism syndrome, is a rare autosomal recessive syndrome characterized by microcephaly, early infantile onset seizures, and cerebellar vermis hypoplasia. It has been reported that mutations in the hedgehog acyl-transferase gene (HHAT) cause NNMS.

Classification:
* Human diseases in ICD-11 classification > 20 Developmental anomalies > Multiple developmental anomalies or syndromes > LD2F  Syndromes with multiple structural anomalies, without predominant body system involvement
* Pathway-based classification of diseases > Signal transduction > nt06501  HH signaling

Cross-references:
* ICD-11: LD2F.1Y
* MeSH: C536123
* OMIM: 600092

References:
* Abdel-Salam GMH et al. Biallelic novel missense HHAT variant causes syndromic microcephaly and cerebellar-vermis hypoplasia. Am J Med Genet A 179:1053-1057 (2019) doi:10.1002/ajmg.a.61133
* Callier P et al. Loss of function mutation in the palmitoyl-transferase HHAT leads to syndromic 46,XY disorder of sex development by impeding Hedgehog protein palmitoylation and signaling. PLoS Genet 10:e1004340 (2014) doi:10.1371/journal.pgen.1004340
